# HLCS
Organism: Homo sapiens
Identifier: P50747
Protein name: Biotin--protein ligase

Regulation collected from pathway and interaction resources:
1. Signalling regulators without a cited paper, each activates HLCS: ABL2, BMX, CAMKK1, CSNK1G2, DYRK2, EEF2K, EIF2AK1, EPHA3, EPHB1, FGFR1, FYN, GRK5, GSK3B, HCK, ITK, LIMK2, LYN, MAP2K7, MAP3K14, MAP4K2, MAPK1, MAPK14, MAST1, MATK, MKNK1, MYO3A, NEK11, NEK2, NEK6, NEK7, NLK, NPR2, PDPK1, PKN3, PNCK, PRKACB, PRKCZ, PTK2B, RPS6KA4, SCYL2, SRPK1, STK25, STK3, STK36, STK40, SYK, TBK1, TGFBR2, TNNI3K, TSSK2, UHMK1, WNK1, YES1, ZAP70 [Wang]; BMPR1A, CDK4, CDK6, CLK2, CLK3, MAPK10, MAPK12, MAPKAPK3, NRBP1, PIM1, PKN1, PRKACA, PRKCD, RAF1, RIPK2, RIPK3, RPS6KA5, RPS6KB1, STK24, STK38, TRIB2 [PhosphoNetworks, Wang]
2. AR (Androgen receptor) regulates transcription of HLCS [HTRIdb; PMID 20610535]
3. Binding partners, no direction known: ACACB [IntAct, Lit-BM-17, SPIKE; PMID 20085763]; SPATA46 [HINT, HuRI, IntAct; PMID 33961781, 32296183]

Intercellular roles and location: intracellular, transmembrane